# Dynein-1 complex, variant 1
Organism: Homo sapiens
Complex Portal accession: CPX-5025
Assembly: Heterododecamer

Multi-protein molecular motor. Dynein-1 is one of three major classes of dynein, which share a conserved motor domain that couples ATP hydrolysis with conformational changes to power intracellular retrograde movement of cargoes including vesicles and organelles along microtubules within the cytoplasm. Mutations in DYNC1H1 have been implicated in neurological disorders including an axonal form of Charcot-Marie-Tooth disease.

Properties: Roughly around 1.4MDa, Dynein-1 is composed of 12 copies of six different proteins in humans. Dynein-1 is typically composed of three types of light chains (LC) commonly shared between dyneins, and three chains specific to dynein-1. The dynein-1 heavy chain (DYNC1H1) is the largest subunit and contains a C-terminal motor domain consisting of six AAA non-identical modules self assembled into a ring. The other components arise from a pool of two LC-intermediates, DYNC1LI1/2, four LCs DYNLRB1/2, DYNLL1/2, DYNLT1/3, and two different intermediate chains (ICs), DYNC1I1 and DYNC1I2. The Light ICs serve as a major binding interface for cargo-adaptor proteins, the ICs interact with dynactin (CPX-26352) while the LCs are reported to bind to distinct cargo protein subsets to create diversity in cargo-dynein interactions.

Gene Ontology: minus-end-directed microtubule motor activity (GO:0008569); positive regulation of intracellular transport (GO:0032388); cytoskeletal motor activity (GO:0003774); cytoplasmic dynein complex (GO:0005868)

Components:
- DYNC1LI2 (Cytoplasmic dynein 1 light intermediate chain 2, UniProt O43237), 2 copies
- DYNLL1 (Dynein light chain 1, cytoplasmic, UniProt P63167), 2 copies
- DYNLT1 (Dynein light chain Tctex-type 1, UniProt P63172), 2 copies
- DYNC1I2 (Cytoplasmic dynein 1 intermediate chain 2, UniProt Q13409), 2 copies
- DYNC1H1 (Cytoplasmic dynein 1 heavy chain 1, UniProt Q14204), 2 copies
- DYNLRB1 (Dynein light chain roadblock-type 1, UniProt Q9NP97), 2 copies

Disease: CHARCOT-MARIE-TOOTH DISEASE, AXONAL, TYPE 2O [MIM:614228; MONDO:0018993]: An axonal form of Charcot-Marie-Tooth disease, a disorder of the peripheral nervous system, characterized by progressive weakness and atrophy, initially of the peroneal muscles and later of the distal muscles of the arms. Charcot-Marie-Tooth disease is classified in two main groups on the basis of electrophysiologic properties and histopathology: primary peripheral demyelinating neuropathies (designated CMT1 when they are dominantly inherited) and primary peripheral axonal neuropathies (CMT2). Neuropathies of the CMT2 group are characterized by signs of axonal degeneration in the absence of obvious myelin alterations, normal or slightly reduced nerve conduction velocities, and progressive distal muscle weakness and atrophy.
PDB structures: 6F1V, 5OWO, 6F1Y, 5NVU
EMDB maps: EMD-3705
Evidence: physical interaction evidence used in manual assertion (ECO:0000353); intact:EBI-10098563
References: PMID 24986880, PMID 29662141, PMID 36973253, PMID 33957056, PMID 30016153, PMID 35006274, PMID 28602352, PMID 38391943